Necrosis leads to Activation of inflammation pathway
Key event relationship 3754, AOP-Wiki
Upstream event: Necrosis
Downstream event: Activation of inflammation pathway

Part of:
- Co-exposure to microplastics and cadmium leading to progression from NAFLD to liver tumorigenesis (AOP 638)